Compound: Kanosamine
KEGG compound C12212
Also called: D-Kanosamine; 3-Amino-3-deoxy-D-glucose

[Properties]
Formula: C6H13NO5
Exact mass: 179.0794
Mol weight: 179.17

[Reactions]
UDP-kanosamine <=> Kanosamine (R06587)
ATP + Kanosamine <=> ADP + Kanosamine 6-phosphate (R06588, EC 2.7.1.179)
Kanosamine 6-phosphate + H2O <=> Kanosamine + Orthophosphate (R10547, EC 3.1.3.92)

[Pathways]
Biosynthesis of various antibiotics (map00998)
Biosynthesis of ansamycins (map01051)
Metabolic pathways (map01100)
Biosynthesis of secondary metabolites (map01110)

[Modules]
Kanosamine biosynthesis, glucose-6P => kanosamine (M00877)

[Classification]
Secondary metabolites in pathway maps [br08011.html] > Biosynthetic pathways and modules of secondary metabolites
Nucleotide sugars [br08020.html] > Monosaccharides vs nucleotides

[Cross-references]
PubChem: 14357
ChEBI: 72725
KNApSAcK: C00018737
PDB-CCD: TOA[PDBj]
J-GLOBAL: J13.585B
